Reaction: Cholesterol ester (from FULLR2) (MNXM10930) + LysoPE(0:0/15:0) (MNXM60776) = phosphatidylethanolamine (MNXM115) + cholesterol (MNXM726122)
Not balanced or not checked.
Compounds:
- Cholesterol ester (from FULLR2) (MNXM10930; biggM:xolest2_hs), C28H45O2*, charge 0, SMILES [*]C(=O)O[C@H]1CC[C@@]2(C)C(=CC[C@H]3[C@@H]4CC[C@H]([C@H](C)CCCC(C)C)[C@@]4(C)CC[C@@H]32)C1
- LysoPE(0:0/15:0) (MNXM60776; chebi:168421), C20H42NO7P, charge 0, SMILES CCCCCCCCCCCCCCC(=O)O[C@H](CO)COP(=O)(O)OCCN
- phosphatidylethanolamine (MNXM115; chebi:16038), C7H12NO8P*2, charge 0, SMILES [*]C(=O)OCC(COP(=O)(O)OCCN)OC([*])=O
- cholesterol (MNXM726122; chebi:16113), C27H46O, charge 0, SMILES CC(C)CCC[C@@H](C)[C@H]1CC[C@H]2[C@@H]3CC=C4C[C@@H](O)CC[C@]4(C)[C@H]3CC[C@]12C

The same reaction in each source database:
- BiGG: Cholesterol ester (from FULLR2) + 1-Pentadecanoylglycerophosphoethanolamine (C15:0 Pe) = Chsterol c + Phosphatidylethanolamine (homo sapiens)

Names: Lecithin-Cholesterol Acyltransferase, Formation of 1-Pentadecanoylglycerophosphoethanolamine (C15:0 Pe)

Source identifiers: BiGG LCAT47e
MetaNetX MNXR159136
